Notch2 (MGI:MGI:97364)
Organism: Mus musculus
Type: Gene Ontology causal activity model

Annotated activities:
- Notch2 acts causally upstream of or within ciliary body morphogenesis [mutant phenotype: PMID 23676271]
- Notch2 acts causally upstream of or within multicellular organism growth [mutant phenotype: PMID 25446530]
- Notch2 acts causally upstream of or within regulation of transcription by RNA polymerase II [mutant phenotype: PMID 25446530]
- Notch2 acts causally upstream of or within positive regulation of BMP signaling pathway [mutant phenotype: PMID 23676271]
- Notch2 acts causally upstream of or within determination of left/right symmetry [mutant phenotype: PMID 12730124]
- Notch2 acts causally upstream of or within cholangiocyte proliferation [mutant phenotype: PMID 25446530]
- Notch2 acts causally upstream of or within inflammatory response to antigenic stimulus [genetic interaction: PMID 17658279]
- Notch2 acts causally upstream of or within morphogenesis of an epithelial sheet [mutant phenotype: PMID 11861489]
- Notch2 acts causally upstream of or within interleukin-4 production [genetic interaction: PMID 17658279]
- Notch2 acts causally upstream of or within positive regulation of cell population proliferation [mutant phenotype: PMID 23676271]
- Notch2 acts causally upstream of or within activation of protein kinase B activity (output PR:000050596) [direct assay: PMID 34635817]
- Notch2 acts causally upstream of or within Notch signaling pathway [direct assay: PMID 34635817]
- Notch2 acts causally upstream of or within hepatocyte proliferation [mutant phenotype: PMID 25446530]
- Notch2 acts causally upstream of or within intrahepatic bile duct development [mutant phenotype: PMID 25446530]
- Notch2 acts causally upstream of or within liver morphogenesis [mutant phenotype: PMID 25446530]
- Notch2 acts causally upstream of or within positive regulation of apoptotic process (occurs in foot) [genetic interaction: PMID 16169548]
- Notch2 acts causally upstream of or within embryonic limb morphogenesis [genetic interaction: PMID 16169548]
- Notch2 acts causally upstream of or within humoral immune response [genetic interaction: PMID 17658279]
- Notch2 acts causally upstream of or within placenta blood vessel development [mutant phenotype: PMID 17359302]
- Notch2 acts causally upstream of or within myeloid dendritic cell differentiation (results in acquisition of features of CD11b-positive dendritic cell) [mutant phenotype: PMID 23913046]
- Notch2 acts causally upstream of or within positive regulation of apoptotic process (occurs in hand) [genetic interaction: PMID 16169548]
- Notch2 acts causally upstream of or within negative regulation of transcription by RNA polymerase II (occurs in eye) [mutant phenotype: PMID 23676271]
- Notch2 acts causally upstream of or within liver development [mutant phenotype: PMID 25446530]
- Notch2 acts causally upstream of or within defense response to bacterium [mutant phenotype: PMID 23913046]
- Notch2 acts causally upstream of or within in utero embryonic development [mutant phenotype: PMID 17359302]
- Notch2 acts causally upstream of or within placenta development [mutant phenotype: PMID 17359302]
- Notch2 has protein binding; input Rbpj [physical interaction: PMID 9111338]
- Notch2 has protein binding; input Mib2 [physical interaction: PMID 34635817]
- Notch2 has protein binding; input Tm9sf5; occurs in cellular_component; occurs in oocyte [direct assay, physical interaction: PMID 34635817]
- Notch2 has protein binding; input Dll3 [physical interaction: PMID 34635817]
- Notch2 has protein binding; input PR:000049940 [physical interaction: PMID 34635817]
Other statements:
- Notch2 (located in cilium (part of epidermis)) [direct assay: PMID 21703454]
- Notch2 (located in plasma membrane (part of oocyte)) [direct assay: PMID 34635817]
- Notch2 (part of signaling receptor complex) [sequence orthology: PMID 23382219]